# PFN1 (profilin 1)

Organism: Homo sapiens
Source: CollecTRI2
Regulator class: candidate transcription cofactor
Content: signed links from curated resources and from text mining of abstracts (ExTRI2); counts in brackets are statements of an increase or a decrease

Activated targets (20):
- AGER (advanced glycosylation end-product specific receptor): ExTRI2 (2 up, 0 down); PMID 28901418, 36989867
- CDH4 (cadherin 4): ExTRI2; PMID 22820501, 19593789
- CDKN1B (cyclin dependent kinase inhibitor 1B): ExTRI2 (3 up, 0 down); PMID 20143334, 26176334
- DCTN6 (dynactin subunit 6): ExTRI2; PMID 20143334
- HIF1A (hypoxia inducible factor 1 subunit alpha): ExTRI2; PMID 37451478
- ICAM1 (intercellular adhesion molecule 1): ExTRI2 (2 up, 0 down); PMID 24090212, 36989867
- IL7 (interleukin 7): ExTRI2; PMID 38106044
- ITGB1 (integrin subunit beta 1): ExTRI2; PMID 25741138, 28699810
- MAPK8 (mitogen-activated protein kinase 8): ExTRI2; PMID 17942408
- MMP2 (matrix metallopeptidase 2): ExTRI2 (2 up, 0 down); PMID 25741138, 19607826
- MMP9 (matrix metallopeptidase 9): ExTRI2; PMID 25741138
- NANOG (Nanog homeobox): ExTRI2; PMID 31513338
- PTEN (phosphatase and tensin homolog): ExTRI2 (5 up, 0 down); PMID 18937284, 34331014
- RHOA (ras homolog family member A): ExTRI2 (2 up, 0 down); PMID 29849894
- ROCK1 (Rho associated coiled-coil containing protein kinase 1): ExTRI2 (2 up, 0 down); PMID 29849894
- ROCK2 (Rho associated coiled-coil containing protein kinase 2): ExTRI2; PMID 17942408
- SIRT3 (sirtuin 3): ExTRI2; PMID 25103363
- SYT1 (synaptotagmin 1): ExTRI2; PMID 28901418
- TP53 (tumor protein p53): ExTRI2; PMID 37820747
- VEGFA (vascular endothelial growth factor A): ExTRI2; PMID 37451478, 30402867, 35349725

Repressed targets (15):
- STAT1 (signal transducer and activator of transcription 1): ExTRI2 (0 up, 2 down); PMID 37451478, 37781098
- BAX (BCL2 associated X, apoptosis regulator): ExTRI2; PMID 31938431
- NFKBIZ (NFKB inhibitor zeta): ExTRI2 (0 up, 2 down); PMID 35148999
- TARDBP (TAR DNA binding protein): ExTRI2 (0 up, 3 down); PMID 27432186
- MYC (MYC proto-oncogene, bHLH transcription factor): ExTRI2; PMID 33596420
- IL1B (interleukin 1 beta): ExTRI2; PMID 32800551
- CAV3 (caveolin 3): ExTRI2 (1 up, 2 down); PMID 26003601, 23615214
- CASP3 (caspase 3): ExTRI2; PMID 31938431
- TNF (tumor necrosis factor): ExTRI2 (1 up, 1 down); PMID 32800551, 36989867
- SMAD3 (SMAD family member 3): ExTRI2 (0 up, 2 down); PMID 30318519
- AKT1 (AKT serine/threonine kinase 1): ExTRI2 (1 up, 3 down); PMID 18937284
- BCL2 (BCL2 apoptosis regulator): ExTRI2; PMID 31938431
- IRF7 (interferon regulatory factor 7): ExTRI2; PMID 37781098
- NOS3 (nitric oxide synthase 3): ExTRI2 (1 up, 3 down); PMID 34778448, 23615214, 26003601
- ALOX5 (arachidonate 5-lipoxygenase): ExTRI2; PMID 28821715

Targets with no sign in the literature, given a positive sign by the database's default rules (42):
- NME1 (NME/NM23 nucleoside diphosphate kinase 1): ExTRI2; PMID 25454514
- PRKCQ (protein kinase C theta): ExTRI2; PMID 28394935
- S100A6 (S100 calcium binding protein A6): ExTRI2; PMID 25454514
- MTO1 (mitochondrial tRNA translation optimization 1): ExTRI2; PMID 37787459
- FGF2 (fibroblast growth factor 2): ExTRI2; PMID 35349725
- HTT (huntingtin): ExTRI2; PMID 32127471
- CCL2 (C-C motif chemokine ligand 2): ExTRI2; PMID 37451478
- TCFL5 (transcription factor like 5): ExTRI2; PMID 37787459
- S100A9 (S100 calcium binding protein A9): ExTRI2; PMID 35148999
- HDGF (heparin binding growth factor): ExTRI2; PMID 25454514
- IGHMBP2 (immunoglobulin mu DNA binding protein 2): ExTRI2; PMID 32824919
- CORO1B (coronin 1B): ExTRI2; PMID 25454514
- ACTG2 (actin gamma 2, smooth muscle): ExTRI2; PMID 31692057
- LGALS1 (galectin 1): ExTRI2; PMID 25454514
- TXNRD1 (thioredoxin reductase 1): ExTRI2; PMID 25454514
- S100A11 (S100 calcium binding protein A11): ExTRI2; PMID 25454514
- HSPE1 (heat shock protein family E (Hsp10) member 1): ExTRI2; PMID 25454514
- FZD7 (frizzled class receptor 7): ExTRI2; PMID 28699810
- PFN2 (profilin 2): ExTRI2; PMID 28774878, 25454514
- PF4 (platelet factor 4): ExTRI2; PMID 37451478
- SRC (SRC proto-oncogene, non-receptor tyrosine kinase): ExTRI2; PMID 31692057
- PTK2 (protein tyrosine kinase 2): ExTRI2; PMID 31692057
- S100A7 (S100 calcium binding protein A7): ExTRI2; PMID 35148999
- LASP1 (LIM and SH3 protein 1): ExTRI2; PMID 25454514
- FLNA (filamin A): ExTRI2; PMID 25454514
- HSPD1 (heat shock protein family D (Hsp60) member 1): ExTRI2; PMID 25454514
- MUC1 (mucin 1, cell surface associated): ExTRI2; PMID 28699810
- PRDX1 (peroxiredoxin 1): ExTRI2; PMID 25454514
- PLS3 (plastin 3): ExTRI2; PMID 25454514
- MIF (macrophage migration inhibitory factor): ExTRI2; PMID 25454514
- NME2 (NME/NM23 nucleoside diphosphate kinase 2): ExTRI2; PMID 25454514
- SERPINE1 (serpin family E member 1): ExTRI2; PMID 37451478
- VIM (vimentin): ExTRI2; PMID 31692057
- STMN1 (stathmin 1): ExTRI2; PMID 25454514
- DEFB4A (defensin beta 4A): ExTRI2; PMID 35148999
- STAT3 (signal transducer and activator of transcription 3): ExTRI2; PMID 28699810
- WRN (WRN RecQ like helicase): ExTRI2; PMID 37787459
- FLNB (filamin B): ExTRI2; PMID 25454514
- CDH1 (cadherin 1): ExTRI2; PMID 31692057
- ARHGDIB (Rho GDP dissociation inhibitor beta): ExTRI2; PMID 25454514
- HSPB1 (heat shock protein family B (small) member 1): ExTRI2; PMID 25454514
- RAPH1 (Ras association (RalGDS/AF-6) and pleckstrin homology domains 1): ExTRI2; PMID 21115820
